Gene set: GOLDSTEIN_PK12LAMMER-KINASE_DN
Species: Arabidopsis thaliana
Database: PlantGSEA
Description: Downregulated Transcripts in the PK12 LAMMER Kinase Overexpression Line (Table 1 PubmedID:12671088)

Alternative splicing is a major contributor to genome complexity, playing a significant role in various cellular functions, including signal transduction, immunity, and development. The spliceosomal machinery is responsible for the processing of nuclear RNA. Several splicing factors associated with this complex are phosphorylated by kinases that possess a conserved LAMMER motif. We demonstrate in BY-2 tobacco cells a novel role for the LAMMER motif in the maintenance of proper subnuclear localization. Furthermore, high expression of the LAMMER kinase in Arabidopsis plants modulated the alternative splicing of specific endogenous genes and resulted in abnormal plant development and a novel transcriptome profile. A prominent feature was the upregulation of genes that play a role in protein turnover, suggesting a moderating function for these gene products in the control of alternative splicing events. Together, these results demonstrate alternative splicing modulation as a result of phosphorylation activity, providing an opportunity to study its global effect on the plasticity of plant development and gene expression at the organism level.
Authors: Liming Lai and Xijin Ge
Collection: Literature

Genes (16):
- CAB1 (chlorophyll A/B binding protein 1)
- RBCS3B (Ribulose bisphosphate carboxylase (small chain) family protein)
- ASN1 (glutamine-dependent asparagine synthase 1)
- NPQ4 (Chlorophyll A-B binding family protein)
- AKINBETA1 (5'-AMP-activated protein kinase beta-2 subunit protein)
- LHCB5 (light harvesting complex of photosystem II 5)
- PSAF (photosystem I subunit F)
- PSAL (photosystem I subunit l)
- PRK (phosphoribulokinase)
- SEN1 (Rhodanese/Cell cycle control phosphatase superfamily protein)
- AT1G36060 (Integrase-type DNA-binding superfamily protein)
- SLD1 (Fatty acid/sphingolipid desaturase)
- LHCA2 (photosystem I light harvesting complex protein)
- BXL1 (beta-xylosidase 1)
- BOU (Mitochondrial substrate carrier family protein)
- TUA3 (tubulin alpha-3)
